Paraquat
Danio rerio, Comparative Toxicogenomics Database, MeSH D010269

Paraquat affects the expression of mRNA:
- aacs, abca1a, abcb5, abcb6a, abcb9, abcc12, abcc2, abcc4, abhd4, acacb, acbd3, acbd7, acp6, acsf3, acsl1b, acsl6, acss2, adck2, adck5, adgrd2, adipor2, adpgk, adrb2b, afmid, afp4, agpat4, agpat5, agtrap, ak4, alas1, aldh9a1a.1, aldoca, amdhd2, angptl4, ank1a, ankrd1b, ano9a, aox5, ap3s2, apoa4b.3, arhgap29b, arhgef9a, asb13a.2, ascl1a, asic4b, aspa, atad5a, atf3, atf5b, atg4b, atosa, atp1a3a, atp2a2a, atp2a2b, atp5f1d, atp6v1ab, atp6v1b2a, atp8b2, avpr1ab, b3galnt2, b9d1, bach1b, bach1a, bbox1, bcl6b, bco2a, bicd2b, blf, bloc1s6, bmi1a, brf1a, BTBD2, bzw1b, c1ql3a, c1ql3b, ca4a, cacfd1, cad, camk1ga, camk2a, camkk1b, cavin4b, cax2, ccdc32, ccni2, ccs, cd36, cdc14b, cdc42se2, cdkn1ca, cdyl, cebp1, cebpd, cep20, cfap74, chrne, chst3a, ckmt2b, cldn7a, clul1, cmasa, cmbl, cox5aa, cox7a2a, cplane2, creg2, crfb15, crip1, crispld1a, crlf3, cspg5b, ctsbb, ctsl.1, ctu2, cubn, cuedc2, cyp1b1, cyp24a1, cyp26c1, cyp2aa11, cyp2aa12, cyp2aa3, cyp2ae1, cyp2k19, cyp2k20, cyp2k21, cyp4v2b, daam1b, dbnlb, dcun1d4, desi1a, dhdh.1, dhx32a, dipk1c, dis3, dmac2l, dpp3, dpysl4, dtx3, dusp22b, dvl2, e2f8, ebi3, eef1db, eef2kmt, ehbp1l1b, eif2b4, eif4e2, eif4ebp3l, elmod3 (PMID 25064622)
- elnb, elovl4b, eno3, epc2, epg5, ercc4, etfdh, ethe1, ets2, etv5b, exo5, ezh1, f13a1b, fabp1b.1, fabp4a, farsb, fastkd5, FAT1, fcf1, fkbp1ab, fkbp5, flcn, flot2b, flvcr2b, fntb, FOLR1, fosl2, fth1a, fxr2, g6pc3, g6pd, gadd45aa, gadd45ba, galns, gapdh, gata2a, gbp, gck, gclc, gclm, gdf11, gemin8, GFRA2, ggctb, ggps1, gins1, gja9b, glb1l, gls2a, gmds, gnat1, gpat3, gpc2, gpr107, gpr137c, gpr39, gpx1a, grb7, gsdmeb, gsr, gss, gsto1, gstp1.2, gstt1b, qtman, gtf2h3, gtpbp1, gtpbp2b, gtsf1, guca1d, h1-10, hebp2, hecw2a, hemk1, hexa, heyl, higd1a, hipk3a, hist2h2l, hivep1, hmgb1a, hmgcra, hps1, hpxa, hsd17b2, hspb3, hspb6, hspb9, htatip2, ical1, igfbp1a, igfbp1b, igfn1.3, inaa, itln3, itpk1a, itpr1a, jupb, kcnk15, kctd9a, keap1a, keap1b, kifc3, klf1, klf11a, klf9, klhl24b, klhl38b, knl1, krt17, l3mbtl3, lamtor2, ldah, ldlrap1a, lepr, lgals2b, lgals9l1, loxl1, lpar2b, lrrc30a, lrrc8db, lsp1a, lypd6, lyplal1, lztfl1, maff, mag, man2b2, maoa, mapk4, mat2b, mbpa, mbpb, mc5ra, mcl1a, mcl1b, mdp1, meox2a, mep1a.1, mep1a.2, mep1ba, slc75a1, mfsd11, mfsd12a, mfsd6b, mgaa, mhc1laa, mhc1zba, mif, mov10b.1 (PMID 25064622)
- mpz, ms4a17a.8, msh3, mt2, mtfr1, mthfs, mthfsd, mxra7, mybpc2a, mybpha, myl10, mylipb, naalad2, nampt1, napaa, nbn, ncana, ndufa7, nelfe, nes, nfe2l1a, nfil3-6, nfkbiab, nherf4a, ninj1, nme7, notum1b, npc1l1, npffr2a, nphp4, nprl3, npvf, nr1d1, nr1d2a, nr2e1, nrap, nrd1b, nsfb, ntsr1, nuak1a, nufip1, nupr1b, oat, oaz2b, odc1, oga, or64b4, osbpl7, osgn1, pabir2, pabpc1b, palld, pcgf5a, pck1, pcp4l1, pcyt1ab, pcyt1ba, pde6a, PDILT, pdk2a, pdk4, pdlim7, per1a, pex12, pfkfb3, pfkfb4b, pfkma, pfkmb, pgd, phf1, phf20a, phip, phka2, phkg1a, phkg1b, phlda2, phldb3, pi4k2b, pik3r3a, pip5k1bb, pir, zgc:112023, pld1b, plekhm1, plp1b, pnp4b, ppm1lb, ppm1na, ppp1r15b, ppp1r3db, prdx1, prelid3b, prkcsh, proser3, prps1b, prss16, prtga, ptger2a, pth1r, ptrh1, pvalb8, pyroxd2, rab30, rab31, rab43, rab4a, rad17, ralaa, ramp2, rap1gap2a, rasgef1ba, rbp2b, rbp3, rcan1a, rcor1, rdh12l, rereb, retreg1, rgs7bpb, rgs8, rhcgl1, rhno1, rho, rhobtb2b, rhol, riok3, rnaseh2a, rnf150b, rnf152, rnf183, robo4, rom1b, rrm2, rs1a, rspry1, rtca, rtcb, rtn2b, rtn4b, rtn4rl2a, rtn4rl2b, saga, sagb, saraf, scg2a, scg2b, scg5, sdad1, sdhda, selenom (PMID 25064622)
- sesn2, sfxn5b, shisa9a, sid4, six4a, slc12a3, slc13a2, slc16a6b, slc1a8b, slc1a9, slc22a2, slc22a7a, slc25a15b, slc25a38a, slc25a45, slc26a3.2, slc26a5, SLC27A3, slc2a11b, slc2a11l, slc2a15b, slc2a9l2, slc60a1b, slc6a18, slc6a19a.1, slc6a20, SLX1A, smyd2a, snapc5, snrnp25, sntg2, socs1a, socs2, soul5l, sox13, sox19b, spdl1, specc1lb, spon1a, sqstm1, srgn, ss18l2, st8sia2, stac3, stc1l, stk24a, stoml3a, sulf2a, sumf1, syk, synm, syt13, tcra-v54, tfr2, tifa, TLDC2, tlk2, tmeff1a, tmem108, tmem116, tmem231, tmem237b, tmem68, tmprss13a, tp53inp1, tpmt.2, traf5, trafd1, trib3, trim25l, trip6, trmt44, trpm4a, trpm6, trpv6, tsc22d3, tspan13b, tspan34a, tstd1, ttc23, tti1, ttl, ttll10, ttll11, tubb1, txlnbb, txna, txndc16, txnrd3, tyk2, ubc, ube2t, ucp1, ucp2, ugt2a4, ugt2b1, ugt5a1, ugt5a2, ulk2, vegfab, vgf, vipas39, vps41, wee1, wwc3, xgb, xirp2a, zbtb2a, zfand2a, zfand5a, zfand5b, znf217 (PMID 25064622)

Paraquat results in increased expression of mRNA:
- baxa, baxb, bbc3, casp3a, casp8, caspa, cdc42l, faslg, fosab, gclc, gclm, hmox1a, jun, keap1b, mapk8b, mmp13a.1, mpx, nfe2l2a, ngef, pmaip1, rac1a, rela, rhoab, rock2a, sod1, sod2, tnfrsfa, tnfsf10l3, tp53 (PMID 27288846)
- cxcl8a, ifnphi1, il1b, il6, tgfb1a, tnfb (PMID 29723724)
- il1fma, mt2, mtbl, ptgs2a, tnfa (PMID 34623211)
- bcl2a, drd3, hsp70.3, slc6a3 (PMID 29031050)
- aifm4, sqor (PMID 25064622)

Paraquat results in decreased expression of mRNA:
- badb, cat, nos2a (PMID 27288846)
- bdnf, th (PMID 34623211)
- msh2, msh6 (PMID 23143036)
- slc6a3, TH1 (PMID 31905670)
- pklr (PMID 25064622)

Paraquat results in decreased activity of protein:
- cat (PMID 27288846)

Interactions in context:
- SOD1 protein results in decreased susceptibility to Paraquat (PMID 17549562, 22737090)

Effects on cell and tissue processes:
- Paraquat results in increased apoptotic process, in Head (PMID 27288846)
- Paraquat results in increased apoptotic process, in Tail (PMID 27288846)
- Paraquat results in increased apoptotic process, in Brain (PMID 27288846)
- Paraquat results in increased cell migration, in Macrophages (PMID 27288846)
- Paraquat affects hatching, in Embryo, Nonmammalian (PMID 29031050)
- Paraquat results in increased leukocyte migration involved in inflammatory response, in Lung (PMID 29723724)
- Paraquat results in increased lipid catabolic process (PMID 27288846)
- Paraquat affects lipid oxidation, in Brain (PMID 34623211)
- [Paraquat affects lipid oxidation] which results in decreased abundance of Malondialdehyde, in Brain (PMID 34623211)
- Paraquat affects locomotion involved in locomotory behavior, in Embryo, Nonmammalian (PMID 29031050)
- Paraquat results in increased macrophage migration, in Lung (PMID 29723724)
- Paraquat results in increased neuron death, in Diencephalon, Dopaminergic Neurons (PMID 31905670)
- Paraquat results in increased neuron death, in Telencephalon, Dopaminergic Neurons (PMID 34623211)
- Paraquat results in increased neuron death, in Rhombencephalon, Dopaminergic Neurons (PMID 34623211)
- Paraquat results in increased neuron death, in Preoptic Area, Dopaminergic Neurons (PMID 34623211)
- Glutathione inhibits the reaction [Paraquat results in increased reactive oxygen species biosynthetic process] (PMID 29723724)
- Paraquat results in increased reactive oxygen species biosynthetic process (PMID 29723724)
- Paraquat results in decreased respiratory system process, in Embryo, Nonmammalian (PMID 29031050)
- Paraquat affects swimming behavior, in Embryo, Nonmammalian (PMID 29031050)
